Schematic model of Lgl/aPKC function in Hippo signalling
lgl Regulates the Hippo Pathway Independently of Fat/Dachs, Kibra/Expanded/Merlin and dRASSF/dSTRIPAK. Linda M. Parsons, et al. Cancers (Basel). 2014 Jun;6(2):879-896. PMC4074808, F5

Schematic model of Lgl/aPKC function in Hippo signalling. For simplicity, only proteins relevant to the current study are illustrated in the diagram. Interactions between different upstream components of the Hpo pathway and Yki are shown (positive interactions are illustrated by arrows, inhibitory interactions are depicted with blocked lines). The Hpo pathway controls tissue growth by regulating the subcellular localization of Yki, which when phosphorylated is cytoplasmic and unphosphorylated is nuclear. Yki associates with cognate transcription factors to promote cell proliferation and inhibit apoptosis. Lgl/aPKC regulate Hpo signalling independently of Fat/Dachs, Kibra/Expanded/Merlin and dRASSF/dSTRIPAK complexes.
